ala-L-Thr-L (cpd11582) in ModelSEED biochemistry

formula C7H14N2O4, charge 0, mass 190.0

Synonyms: N-L-alanyl-L-threonine

Formed in:
- H2O [inside] + ATP [inside] + ala-L-Thr-L [outside] => ADP [inside] + Phosphate [inside] + H+ [inside] + ala-L-Thr-L [inside] (rxn05545, EC 3.A.1.5.-)
- H+ [outside] + ala-L-Thr-L [outside] <=> H+ [inside] + ala-L-Thr-L [inside] (rxn12616)
Consumed in:
- H2O + ala-L-Thr-L <=> L-Alanine + L-Threonine (rxn12644)